Organism: Mus musculus

Receptors in cell-cell communication lists:
Itga5 (Integrin alpha-5): listed by Cain 2020, CellTalkDB, ConnectomeDB2025, OmniPath ligrecextra, Skelly 2018, Yuzwa 2016; inferred from the human pair; PMID 18167060, 16457822
Ntrk1 (High affinity nerve growth factor receptor): listed by Cain 2020, CellTalkDB, ConnectomeDB2025, OmniPath ligrecextra, Skelly 2018; inferred from the human pair; PMID 27098435, 15601748
Erbb4 (Receptor tyrosine-protein kinase erbB-4): listed by Cain 2020, OmniPath ligrecextra, Skelly 2018, Yuzwa 2016; PMID 12297288
Itgam (Integrin alpha-M): listed by Cain 2020, CellTalkDB, ConnectomeDB2025, Skelly 2018; inferred from the human pair; PMID 27098435, 12036876, 12736251
Lrp1 (Prolow-density lipoprotein receptor-related protein 1): listed by Cain 2020, CellTalkDB, ConnectomeDB2025, Skelly 2018; inferred from the human pair; PMID 27098435, 16690029, 22454511, 14585398
Lrp6 (Low-density lipoprotein receptor-related protein 6): listed by Cain 2020, CellTalkDB, ConnectomeDB2025, Skelly 2018; inferred from the human pair; PMID 27098435, 15105373
Itgb2 (Integrin beta-2): listed by Cain 2020, ConnectomeDB2025, Skelly 2018; inferred from the human pair; PMID 12036876, 12736251
Egfr (Epidermal growth factor receptor): listed by CellTalkDB, ConnectomeDB2025; inferred from the human pair; PMID 23929714
Fgfr2 (Fibroblast growth factor receptor 2): listed by CellTalkDB, ConnectomeDB2025; inferred from the human pair; PMID 23142580
A0A0N4SUL9: listed by OmniPath ligrecextra; stimulation; PMID 15105373, 18528331
A0A0R4J0I9: listed by OmniPath ligrecextra; PMID 14585398
D3YYP8: listed by OmniPath ligrecextra; stimulation; PMID 12736251, 12036876
E9Q604: listed by OmniPath ligrecextra; stimulation; PMID 12736251, 12036876
Fgfr1 (Fibroblast growth factor receptor 1): listed by ConnectomeDB2025; inferred from the human pair; PMID 21914781
Fgfr3 (Fibroblast growth factor receptor 3): listed by ConnectomeDB2025; inferred from the human pair; PMID 23142580
Igf2r (Cation-independent mannose-6-phosphate receptor): listed by ConnectomeDB2025; inferred from the human pair; PMID 22511630
Itgb1 (Integrin beta-1): listed by ConnectomeDB2025; inferred from the human pair; PMID 21771732
Q3U1U4: listed by OmniPath ligrecextra; stimulation; PMID 12736251, 12036876
Tgfbr1 (TGF-beta receptor type-1): listed by ConnectomeDB2025; inferred from the human pair; PMID 39095854

Ligand: Ccn2
Protein name: CCN family member 2